Organism: Arabidopsis thaliana
Source: GreenCells
Tissue: root

Published markers (6):
- 3xHMG-box2 (HMG (high mobility group) box protein): 3xHGM-box2; https://doi.org/10.1016/j.molp.2021.01.001
- AT4G21310 (transmembrane protein, putative (DUF1218)): -; https://doi.org/10.1016/j.molp.2021.01.001
- BHLH32 (basic helix-loop-helix 32): TMO5; https://doi.org/10.1016/j.molp.2019.04.004
- HAM4 (GRAS family transcription factor): SCL15; https://doi.org/10.1104/pp.18.01482
- PDLP7 (plasmodesmata-located protein 7): PDLP7; https://doi.org/10.1016/j.molp.2021.01.001
- SUC2 (sucrose-proton symporter 2): SUC2; https://doi.org/10.1016/j.molp.2019.04.004

Cell type: Stele, root
